Organism: Oleidesulfovibrio alaskensis (strain ATCC BAA-1058 / DSM 17464 / G20) (Desulfovibrio alaskensis)

Member: Isethionate TRAP transporter permease protein DctMQ, gene dctMQ (Dde_1274), UniProt Q312S1
  Location: Cell inner membrane; Multi-pass membrane protein
  Function: Part of the tripartite ATP-independent periplasmic (TRAP) transport system DctPQM involved in the uptake of isethionate (2-hydroxyethanesulfonate), which is then catabolized by enzymes encoded by adjacent genes in the locus. Thereby is involved in an anaerobic respiration pathway that converts the sulfonate isethionate to ammonia, acetate and sulfide.
  Evidence for the pathway: experimental (PMID:30718429)
Member: Isethionate-binding periplasmic protein DctP, gene dctP (Dde_1275), UniProt Q312S0
  2-hydroxyethane-1-sulfonate(out) + Na(+)(out) => 2-hydroxyethane-1-sulfonate(in) + Na(+)(in) [RHEA:64584] PMID:30718429
  Location: Periplasm
  Evidence for the pathway: experimental (PMID:30718429)
Member: Isethionate sulfite-lyase, gene islA (Dde_1273), UniProt Q312S2, EC 4.4.1.38
  2-hydroxyethane-1-sulfonate => acetaldehyde + sulfite + H(+) [RHEA:60452] PMID:30718429
  Function: Involved in an anaerobic respiration pathway that converts the sulfonate isethionate (2-hydroxyethanesulfonate) to ammonia, acetate and sulfide. Catalyzes the radical-mediated C-S bond cleavage of isethionate (2-hydroxyethanesulfonate) to form sulfite and acetaldehyde.
  Evidence for the pathway: experimental (PMID:30718429)
Member: Isethionate sulfite-lyase activating enzyme, gene islB (Dde_1272), UniProt Q312S3, EC 1.97.1.-
  glycyl-[protein] + reduced [flavodoxin] + S-adenosyl-L-methionine => glycin-2-yl radical-[protein] + semiquinone [flavodoxin] + 5'-deoxyadenosine + L-methionine + H(+) [RHEA:61976] PMID:30718429
  Cofactors: [4Fe-4S] cluster
  Evidence for the pathway: experimental (PMID:30718429)

Pathway: alkanesulfonate degradation (organosulfur degradation) in Oleidesulfovibrio alaskensis (strain ATCC BAA-1058 / DSM 17464 / G20) (Desulfovibrio alaskensis).
